MNXR154566: Alginate C5 mannuronate epimerase

Reaction: Prealginate KT2440 beta 1 4 linked copolymers of bL guluronic acid 5 units (MNXM1094043) = Prealginate KT2440 beta 1 4 linked copolymers of beta D mannuronic acid 5 units (MNXM1094044)
Not balanced or not checked.
Compounds:
- Prealginate KT2440 beta 1 4 linked copolymers of bL guluronic acid 5 units (MNXM1094043; biggM:prealginate_G)
- Prealginate KT2440 beta 1 4 linked copolymers of beta D mannuronic acid 5 units (MNXM1094044; biggM:prealginate__M)

The same reaction in each source database:
- BiGG ALGE5 (Alginate C5 mannuronate epimerase): Prealginate KT2440   beta 1 4  linked copolymers of  bL guluronic acid 5 units = Prealginate KT2440   beta 1 4  linked copolymers of  beta D mannuronic acid  5 units
